Reaction: propanoyl-CoA + 5 H(+) + glyoxylate = L-erythro-3-Methylmalyl-CoA
Mass and charge balanced.
Compounds:
- propanoyl-CoA (MNXM1364266; chebi:57392), C24H36N7O17P3S, charge -4, SMILES CCC(=O)SCCNC(=O)CCNC(=O)[C@H](O)C(C)(C)COP(=O)([O-])OP(=O)([O-])OC[C@H]1O[C@@H](N2C=NC3=C2N=CN=C3N)[C@H](O)[C@@H]1OP(=O)([O-])[O-]
- H(+) (MNXM1; mnx:PROTON), H, charge 1, SMILES [H+]
- glyoxylate (MNXM69; chebi:36655), C2HO3, charge -1, SMILES O=CC(=O)[O-]
- L-erythro-3-Methylmalyl-CoA (MNXM738689; keggC:C06027), C26H42N7O20P3S, charge 0, SMILES C[C@@H](C(=O)SCCNC(=O)CCNC(=O)[C@H](O)C(C)(C)COP(=O)(O)OP(=O)(O)OC[C@H]1O[C@@H](N2C=NC3=C2N=CN=C3N)[C@H](O)[C@@H]1OP(=O)(O)O)[C@H](O)C(=O)O

The same reaction in each source database:
- KEGG: Propanoyl-CoA + Glyoxylate <=> L-erythro-3-Methylmalyl-CoA
- MetaCyc: (2R,3S)-beta-methylmalyl-CoA <=> glyoxylate + propanoyl-CoA
- ModelSEED: Glyoxalate + Propionyl-CoA = L-erythro-3-Methylmalyl-CoA
- ModelSEED: (2R,3S)-beta-methylmalyl-CoA = Glyoxalate + Propionyl-CoA

Names: L-erythro-3-methylmalyl-CoA glyoxylate-lyase (propanoyl-CoA-forming); L-erythro-3-Methylmalyl-CoA glyoxylate-lyase (propanoyl-CoA-forming); R00934; RXN-8961.c; malyl-CoA lyase
EC numbers: 4.1.3.24 (malyl-CoA lyase)
Source identifiers: KEGG R00934, MetaCyc RXN-8961, ModelSEED rxn00682, ModelSEED rxn25271
MetaNetX MNXR106758
